Glycolysis and gluconeogenesis
Organism: Apis cerana. WikiPathways WP5631.
Classified as: glycolysis/gluconeogenesis pathway; gluconeogenesis pathway; glycolysis pathway; citric acid cycle pathway

Glycolysis is the metabolic pathway that converts glucose C6H12O6, into pyruvate, CH3COCOO- and H+. The free energy released in this process is used to form the ATP and NADH.
Gluconeogenesis is a metabolic pathway that results in the generation of glucose from non-carbohydrate carbon substrates such as pyruvate, lactate, glycerol, glucogenic amino acids, and fatty acids.
Description adapted from Wikipedia.

The original pathway (https://www.wikipathways.org/pathways/WP534) was lifted into Apis cerana.

Interactions (the order is not curated; it follows the arrows of the diagram):
1. Glucose -> Glucose (stimulated by (Glut1, LOC108000456, SLC2A4, SLC2A3, SLC2A1))
2. Glucose => Glucose-6P (catalysed by (Hex-A, GCK))
3. Glucose-6P => Glucose
4. Glucose-6P <-> [Pentose phosphate pathway]
5. Glucose-6P => Glucose-6P (open) (catalysed by PGI)
6. Glucose-6P -> [Glycogen metabolism]
7. Glucose-6P => Fructose 6P
8. Glucose-6P (open) => Fructose 6P (open) (catalysed by PGI)
9. Fructose 6P (open) => Fructose 6P (catalysed by PGI)
10. Fructose 6P => Glucose-6P (catalysed by GPI)
11. Fructose 6P => Fructose-1,6BP (catalysed by (Pfk, PFKP))
12. Fructose-1,6BP => Fructose 6P (catalysed by fbp)
13. Fructose-1,6BP => Glyceraldehyde 3P + Dihydroxyacetone-P (catalysed by Ald1)
14. Glyceraldehyde 3P => Fructose-1,6BP (catalysed by Ald1)
15. Glyceraldehyde 3P => Dihydroxyacetone-P
16. Glyceraldehyde 3P => 1,3BP-Glycerate (catalysed by GAPDH)
17. Dihydroxyacetone-P => Glyceraldehyde 3P (catalysed by TPI1)
18. Dihydroxyacetone-P -> [Triglyceride synthesis]
19. 1,3BP-Glycerate => Glyceraldehyde 3P (catalysed by GAPDH)
20. 1,3BP-Glycerate => 3P-Glycerate (catalysed by (PGK1, Pgk))
21. 3P-Glycerate => 1,3BP-Glycerate (catalysed by (PGK1, Pgk))
22. 3P-Glycerate => 2P-Glycerate (catalysed by PGAM2 (Pglym78):PGAM1 complex)
23. 2P-Glycerate => 3P-Glycerate (catalysed by PGAM2 (Pglym78):PGAM1 complex)
24. 2P-Glycerate => P-enolpyruvate (catalysed by ENO3:Eno complex)
25. P-enolpyruvate => 2P-Glycerate (catalysed by ENO3:Eno complex)
26. P-enolpyruvate => Pyruvate (catalysed by LOC107996114)
27. Pyruvate -> Pyruvate (catalysed by MPC2:MPC1 complex)
28. Pyruvate => Lactate (catalysed by LOC107999802)
29. Pyruvate -> Oxaloacetate (catalysed by PCB)
30. Pyruvate => Acetyl-CoA (catalysed by muc:DLD:4xPDHA1 complex)
31. Oxaloacetate => Aspartate (catalysed by GOT2)
32. Oxaloacetate => Malate (catalysed by MDH2)
33. Aspartate => Oxaloacetate (catalysed by GOT2)
34. Malate => Oxaloacetate (catalysed by MDH2)
35. Acetyl-CoA -> [TCA cycle]
36. [TCA cycle] -> Malate (dashed line)
37. Lactate => Pyruvate (catalysed by LOC107999802)
38. Gluconeogenesis => Gluconeogenesis
39. Aspartate <-> Aspartate
40. Aspartate => Oxaloacetate (catalysed by GOT1)
41. Oxaloacetate => Aspartate (catalysed by GOT1)
42. Oxaloacetate => P-enolpyruvate (catalysed by LOC107997339)
43. Oxaloacetate => Malate (catalysed by MDH1)
44. Malate => Oxaloacetate (catalysed by MDH1)
45. Malate <-> Malate

Also drawn, without a connecting line: SLC2A3; SLC2A4

Genes and proteins (14): fbp, Ald1, LOC107999802, Glut1, PCB, Pfk, LOC107996114, LOC108000456, Hex-A, Pglym78, muc, Eno, LOC107997339, Pgk

Metabolites: Malate, 2P-Glycerate, Oxaloacetate, 1,3BP-Glycerate, Acetyl-CoA, 3P-Glycerate, Fructose-1,6BP, Lactate, Glucose, Glyceraldehyde 3P, Pyruvate, Fructose 6P, Aspartate, Dihydroxyacetone-P, P-enolpyruvate, Glucose-6P, Glucose-6P (open), Fructose 6P (open)

Linked pathways: Pentose phosphate pathway; Triglyceride synthesis; Glycogen metabolism; TCA cycle
Diagram labels: Cytosol; Mitochondrion
Notes on components:
- Glucose-6P: Glucose-6-Phosphate (2-)
- GCK: Gck is mainly active in liver
- Glucose-6P (open): D-Glucose-6-Phosphate (2-) open form
- PGI: phosphoglucose isomerase (PGI)
- Fructose 6P (open): fructose-6-phosphate (2-) open form
- GPI: glucose-6-phosphate isomerase
References:
- Bricker DK et al. (2012) A mitochondrial pyruvate carrier required for pyruvate uptake in yeast, Drosophila, and humans. Science. PMID 22628558